Glycan: (FucNAc4N)1 (PP-Und)1
KEGG glycan G13195

[Properties]
* Mass: 186.2 (PP-Und)
* Composition: (FucNAc4N)1 (PP-Und)1

[Pathways]
* Teichoic acid biosynthesis (map00552)

[References]
* Coyne MJ et al. Polysaccharide biosynthesis locus required for virulence of Bacteroides fragilis. Infect Immun 69:4342-50 (2001) PMID:11401972
* Denapaite D et al. Biosynthesis of teichoic acids in Streptococcus pneumoniae and closely related species: lessons from genomes. Microb Drug Resist 18:344-58 (2012) PMID:22432701
* Hess N et al. Lipoteichoic acid deficiency permits normal growth but impairs virulence of Streptococcus pneumoniae. Nat Commun 8:2093 (2017) PMID:29233962
